Regulon: cueR regulon
Species: Escherichia coli K-12 MG1655
Database: CoryneRegNet 7
Regulator gene: b0487, DNA-binding transcriptional dual regulator CueR

Activated targets (2):
- cueO (b0123), multicopper oxidase CueO: site CCTTCCCGTAAGGGGAAGG, experimental (RegulonDB)
- copA (b0484), Cu(+) exporting P-type ATPase;soluble Cu(+) chaperone: site CCTTCCAGCAAGGGGAAGG, experimental (RegulonDB)

Repressed targets (5):
Operon starting at b0781
  - moaA (b0781), GTP 3',8'-cyclase: site GCCTCCCGTATCTGGAAAG, experimental (RegulonDB)
  - moaB (b0782), protein MoaB: experimental (RegulonDB)
  - moaC (b0783), cyclic pyranopterin monophosphate synthase: experimental (RegulonDB)
  - moaD (b0784), molybdopterin synthase sulfur carrier subunit: experimental (RegulonDB)
  - moaE (b0785), molybdopterin synthase catalytic subunit: experimental (RegulonDB)
